mir2188 (ZFIN:ZDB-MIRNAG-091023-9)
GO-CAM causal activity model. Organism: Danio rerio.

Annotated activities:
- mir2188 acts causally upstream of or within miRNA-mediated post-transcriptional gene silencing [mutant phenotype: PMID 22761789]
- mir2188 acts causally upstream of or within angiogenesis [mutant phenotype: PMID 22761789]
- mir2188 acts causally upstream of or within blood vessel morphogenesis [mutant phenotype: PMID 25656526]